PIK3CD-PIK3R1 (Phosphatidylinositol 4,5-bisphosphate 3-kinase catalytic subunit delta isoform, O00329, P27986), Homo sapiens
============================================================

Lipid metabolism enzyme curated in SwissLipids (SLC:000000028). Curated reactions: 2.

- 1,2-diacyl-sn-glycero-3-phospho-1D-myo-inositol-4,5-bisphosphate + ATP => 1,2-diacyl-sn-glycero-3-phospho-1D-myo-inositol-3,4,5-trisphosphate + H+ + ADP [RHEA:21293]
- 1 1-octadecanoyl-2-(5Z,8Z,11Z,14Z-eicosatetraenoyl)-sn-glycero-3-phospho-1D-myo-inositol-4,5-bisphosphate + 1 ATP => 1 ADP + 1 H+ + 1 1-octadecanoyl-2-(5Z,8Z,11Z,14Z-eicosatetraenoyl)-sn-glycero-3-phospho-1D-myo-inositol-3,4,5-trisphosphate [RHEA:43397]